Increase, Ovarian somatic cell apoptosis leads to Increase, Ovarian follicle breakdown
Key event relationship 2106, AOP-Wiki
Upstream event: Increase, Ovarian somatic cell apoptosis
Downstream event: Increase, Ovarian follicle breakdown

Part of:
- DNA methyltransferase inhibition leading to population decline (2) (AOP 337)